Text mining of the figure suggests these Homo sapiens genes: ACLY, SLC25A1, FAS

Caption: Recommended pathway of de novo synthesis of fatty acids.
Paper: The Relevance of Host Gut Microbiome Signature Alterations on de novo Fatty Acids Synthesis in Patients with Multi-Drug Resistant Tuberculosis. Jichan Shi, et al. Infect Drug Resist. 2022;15:5589-5600. PMC9509681, F7
Pathway figure: Relevance of Host Gut Microbiome Signature Alterations on de novo Fatty Acids Synthesis in Patients with Multi-Drug Resistant Tuberculosis
